# C/D small nucleolar ribonuclear protein complex
Organism: Drosophila melanogaster
Complex Portal accession: CPX-2761
Also called: C/D snoRNP complex

S-adenosyl-L-methionine-dependent methyltransferase complex that catalyzes the site-specific 2'-O-methylation of ribosomal RNAs using box C/D snoRNAs as guides thus assisting the assembly of ribosomes. Methylation occurs at a characteristic distance from the sequence involved in base pairing with the guide RNA.

Gene Ontology: box C/D RNP complex (GO:0031428); snoRNA guided rRNA 2'-O-methylation (GO:0000452); rRNA methyltransferase activity (GO:0008649); rRNA 2'-O-methylation (GO:0000451)

Components:
1. S-adenosyl-L-methionine zwitterion (CHEBI:59789)
2. U3-55K (UniProt Q8MSW9)
3. Nop56 (UniProt Q95WY3)
4. nop5 (UniProt Q9VM69)
5. Fib (rRNA 2'-O-methyltransferase fibrillarin, UniProt Q9W1V3)

EC: 2.1.1
Rhea reactions: RHEA:50904
Evidence: biological system reconstruction evidence based on inference from background scientific knowledge used in manual assertion (ECO:0005547)
References: PMID 18776683, PMID 22065625, PMID 19285445, PMID 24394412